Vibrio phage exodeoxyribonuclease VIII
KEGG ortholog K27375

[Functional classification]
KEGG Orthology (KO) > Not Included in Pathway or Brite > Unclassified: genetic information processing > Viral proteins
